Drug: Efipladib (USAN)
KEGG drug D06674

## Properties
  Formula: C40H35Cl3N2O4S
  Exact mass: 744.1383
  Mol weight: 746.14

## Efficacy
  Analgesic, Anti-inflammatory, Cytosolic phospholipase A2-alpha inhibitor

## Targets
  PLA2G4A

## Pathways of the targets
  Arachidonic acid metabolism (hsa00590)

## Classification
  Target-based classification of drugs > Enzymes > Hydrolases (EC3) > Carboxylic-ester hydrolases > PLA2G4A

## Comment
  Treatment of pain and symptomatic management of arthritis

## Cross-references
  CAS: 381683-94-9
  PubChem: 47208325
  LigandBox: D06674
